Class: enzyme

Ligands:
- compound 24 [PMID: 31343176] (inhibitor, inhibition; pIC50 7.7; mouse; PMID 31343176)
- compound 24 [PMID: 31343176] (inhibitor, inhibition; pIC50 8.2; human; PMID 31343176)
- compound 24 [PMID: 31343176] (inhibitor, inhibition; pIC50 8.0; rat; PMID 31343176)

Target: hydroxysteroid 17-beta dehydrogenase 2
Family: Oxidoreductases
Genes: human HSD17B2; mouse Hsd17b2; rat Hsd17b2